An enzyme

Reaction
[mannuronan]-beta-D-mannuronate = [alginate]-alpha-L-guluronate

Reactions in KEGG
(beta-D-Mannuronate)n <=> (Alginate)n (R08693)

Substrates
[mannuronan]-beta-D-mannuronate

Products
[alginate]-alpha-L-guluronate

Pathways
Fructose and mannose metabolism (map00051)
Metabolic pathways (map01100)

Name of this enzyme: mannuronan 5-epimerase
EC 5.1.3.37
Class: Isomerases > Racemases and epimerases > Acting on carbohydrates and derivatives
Systematic name: [mannuronan]-beta-D-mannuronate 5-epimerase
Also called: algG (gene name); alginate epimerase; C5-mannuronan epimerase; mannuronan C-5-epimerase

Comment
The enzyme epimerizes the C-5 bond in some beta-D-mannuronate residues in mannuronan, converting them to alpha-L-guluronate residues, and thus modifying the mannuronan into alginate. It is found in brown algae and alginate-producing bacterial species from the Pseudomonas and Azotobacter genera.

Orthologs
mannuronan 5-epimerase (algG, K01795)

History
EC 5.1.3.37 created 2015

References
Franklin MJ et al. Pseudomonas aeruginosa AlgG is a polymer level alginate C5-mannuronan epimerase. J Bacteriol 176:1821-30 (1994) PMID:8144447
Morea A et al. Characterization of algG encoding C5-epimerase in the alginate biosynthetic gene  cluster of Pseudomonas fluorescens. Gene 278:107-14 (2001) PMID:11707327
Nyvall P et al. Characterization of mannuronan C-5-epimerase genes from the brown alga Laminaria  digitata. Plant Physiol 133:726-35 (2003) PMID:14526115
Jain S et al. The dual roles of AlgG in C-5-epimerization and secretion of alginate polymers in Pseudomonas aeruginosa. Mol Microbiol 47:1123-33 (2003) PMID:12581364
Douthit SA et al. Epimerase active domain of Pseudomonas aeruginosa AlgG, a protein that contains a right-handed beta-helix. J Bacteriol 187:4573-83 (2005) PMID:15968068
Wolfram F et al. Catalytic mechanism and mode of action of the periplasmic alginate epimerase AlgG. J Biol Chem 289:6006-19 (2014) PMID:24398681
